MNXR205221: reaction in the MetaNetX namespace

Reaction: UDP (MNXM1102128) + hyodeoxycholate (MNXM1108052) = UDP-alpha-D-galactose (MNXM1104754) + (Gal)3 (Glc)1 (GlcNAc)3 (Cer)1 (MNXM1563885)
Not balanced or not checked.
Compounds:
- UDP (MNXM1102128; chebi:58223), C9H11N2O12P2, charge -3, SMILES O=C1C=CN([C@@H]2O[C@H](COP(=O)([O-])OP(=O)([O-])[O-])[C@@H](O)[C@H]2O)C(=O)N1
- hyodeoxycholate (MNXM1108052; chebi:58875), C24H39O4, charge -1, SMILES C[C@H](CCC(=O)[O-])[C@H]1CC[C@H]2[C@@H]3C[C@H](O)[C@@H]4C[C@H](O)CC[C@]4(C)[C@H]3CC[C@]12C
- UDP-alpha-D-galactose (MNXM1104754; chebi:66914), C15H22N2O17P2, charge -2, SMILES O=C1C=CN([C@@H]2O[C@H](COP(=O)([O-])OP(=O)([O-])O[C@H]3O[C@H](CO)[C@H](O)[C@H](O)[C@H]3O)[C@@H](O)[C@H]2O)C(=O)N1
- (Gal)3 (Glc)1 (GlcNAc)3 (Cer)1 (MNXM1563885; vmhM:acglcgalacglcgal14acglcgalgluside_hs), C53H92N3O28*, charge 0, SMILES [*]C(=O)NC(CO[C@@H]1O[C@H](CO)[C@@H](O[C@@H]2O[C@H](CO)[C@H](O)[C@H](O[C@@H]3O[C@H](CO)[C@@H](O[C@@H]4O[C@H](CO)[C@H](O)[C@H](O[C@@H]5O[C@H](CO)[C@@H](O)[C@H](O)[C@H]5NC(C)=O)[C@H]4O)[C@H](O)[C@H]3NC(C)=O)[C@H]2O)[C@H](O)[C@H]1O)C(O)/C=C/CCCCCCCCCCCCC

The same reaction in each source database:
- VMH HMR_0907: UDP-D-galactose(2-) + (Gal)3 (Glc)1 (GlcNAc)3 (Cer)1 => UDP + Lactoisooctaosylceramide ((Gal)4 (Glc)1 (GlcNAc)3 (Cer)1)
